MNXR114318: hercynine,L-cysteine:oxygen [S-(hercyn-2-yl)-L-cysteine S-oxide-forming]

Reaction: S-(hercyn-2-yl)-L-cysteine S-oxide (MNXM1100503) + H2O (WATER) = hercynine (MNXM2541) + O2 (MNXM735438) + L-cysteine (MNXM738068)
Mass and charge balanced.
Compounds:
- S-(hercyn-2-yl)-L-cysteine S-oxide (MNXM1100503; chebi:82706), C12H20N4O5S, charge 0, SMILES C[N+](C)(C)[C@@H](CC1=CNC(S(=O)C[C@H]([NH3+])C(=O)[O-])=N1)C(=O)[O-]
- H2O (WATER; mnx:WATER), H2O, charge 0, SMILES [H]O[H]
- hercynine (MNXM2541; chebi:15781), C9H15N3O2, charge 0, SMILES C[N+](C)(C)[C@@H](CC1=CNC=N1)C(=O)[O-]
- O2 (MNXM735438; chebi:15379), O2, charge 0, SMILES O=O
- L-cysteine (MNXM738068; chebi:35235), C3H7NO2S, charge 0, SMILES [NH3+][C@@H](CS)C(=O)[O-]
EC numbers: 1.14.99.51 (Transferred entry: 1.21.3.10); 1.21.3.10 (hercynylcysteine S-oxide synthase)

The same reaction in each source database:
- KEGG R11014 (hercynine,L-cysteine:oxygen [S-(hercyn-2-yl)-L-cysteine S-oxide-forming]): Hercynine + L-Cysteine + Oxygen <=> S-(Hercyn-2-yl)-L-cysteine S-oxide + H2O
- MetaCyc RXN-15801: hercynine + L-cysteine + dioxygen => S-(hercyn-2-yl)-L-cysteine S-oxide + H2O
- Rhea 42704: hercynine + L-cysteine + O2 = S-(hercyn-2-yl)-L-cysteine S-oxide + H2O
- SABIO-RK 15545: L-Cysteine + O2 + Hercynine = H2O + S-(Hercyn-2-yl)-L-cysteine S-oxide
- ModelSEED rxn48112: O2 + L-Cysteine + Hercynine = H2O + S-(hercyn-2-yl)-L-cysteine S-oxide
